Examples of reaction–diffusion processes in muscle
Molecules in motion: influences of diffusion on metabolic structure and function in skeletal muscle. Stephen T. Kinsey, et al. J Exp Biol. 2011 Jan 15;214(2):263-274. PMC3008633, F1

Examples of reaction–diffusion processes in muscle. (A) O2 diffusion entails reversible binding with hemoglobin (Hb) or another blood pigment type, and with myoglobin (Mb) in some fiber types. (B) Diffusion of ATP to cellular ATPases involves the reversible transfer of a phosphoryl group from ATP to an acceptor molecule such as creatine (Cr) or arginine (Arg), forming the phosphagen phosphocreatine (PCr) or arginine phosphate (AP), respectively. Phosphagen kinases, such as creatine kinase (CK) or arginine kinase (AK) catalyze these reactions. (C) Ca2+ is released from the sarcoplasmic reticulum (SR) upon muscle stimulation and must diffuse to and bind myofibrillar troponin C (TnC) to activate contraction. Relaxation entails the uptake of Ca2+ into the SR, where reversible binding to calsequestrin (Cs) may occur. In some fiber types, parvalbumin (PA) reversibly binds Ca2+ that is in the sarcoplasm. In addition, ATP binds Ca2+ and may further facilitate diffusion (not shown). (D) Transcription and translation entails diffusive flux of nuclear products to various sites of action in the cell. In all cases, the red arrows indicate protein-mediated binding, transport or catalysis, while the black arrows indicate diffusion. The thickness of the arrows indicates the relative importance of the diffusive pathway. Dashed lines indicate that Mb and PA are not present in all fiber types.

Text mining of the figure suggests these Homo sapiens genes: MB, PC, CS, TNC
